CASP7 activates SMPD1 to repair Gasdermin pores in intestinal epithelial cells (Human)
GO-CAM causal activity model. Organism: Homo sapiens.
Gene products: CASP1, CASP7, GSDMD, SMPD1

Activities in causal order:
1. cysteine-type endopeptidase activity, enabled by CASP1 [PMID 11821383]
   input: CASP7 [GO_REF:0000024]
   occurs in: cytosol (part of intestinal epithelial cell) [GO_REF:0000024]
   part of: protein maturation (part of defense response to bacterium) [GO_REF:0000024]
   directly positively regulates (+) step 3 (GSDMD wide pore channel activity) [PMID 11821383]
2. phosphatidylinositol-4,5-bisphosphate binding, enabled by GSDMD [PMID 27281216]
   occurs in: plasma membrane [PMID 32109412]
   part of: pyroptotic inflammatory response [PMID 32109412]
   directly positively regulates (+) step 3 (GSDMD wide pore channel activity) [PMID 27281216]
3. wide pore channel activity, enabled by GSDMD [PMID 33883744]
   input: CASP7 [GO_REF:0000024]
   occurs in: plasma membrane (part of intestinal epithelial cell) [PMID 33883744]
   part of: protein secretion [PMID 33883744]
   directly positively regulates (+) step 4 (CASP7 cysteine-type endopeptidase activity) [PMID 33883744]
4. cysteine-type endopeptidase activity, enabled by CASP7 [PMID 21157428]
   input: SMPD1 [PMID 21157428]
   occurs in: extracellular region (part of intestinal epithelial cell) [PMID 21157428]
   part of: protein maturation [PMID 21157428]
   directly positively regulates (+) step 5 (SMPD1 acid sphingomyelin phosphodiesterase activity) [PMID 21157428]
5. acid sphingomyelin phosphodiesterase activity, enabled by SMPD1 [PMID 17303575]
   occurs in: extracellular region (part of intestinal epithelial cell) [PMID 16787399, PMID 27659707]
   output: N-acylsphingosine [PMID 17303575]
   part of: ceramide biosynthetic process (part of plasma membrane repair) [PMID 17303575]
   directly negatively regulates (-) step 6 (GSDMD wide pore channel activity) [PMID 17303575]
6. wide pore channel activity, enabled by GSDMD [PMID 33883744]
   occurs in: membrane (part of intestinal epithelial cell) [PMID 33883744]
   part of: pyroptotic inflammatory response [PMID 33883744]
   small-molecule inhibitor (-): N-acylsphingosine